A human gene variant entry

Variations
mutations; OmimVar: 608267

Networks
mTOR signaling (nt06522)

Diseases
Long-Olsen-Distelmaier syndrome (H02697)

This variant is RRAGC mutation.
KEGG variant 64121v1, Homo sapiens
Type: Gain of function
Gene: RRAGC  Ras related GTP binding C

References
Long PA et al. De novo RRAGC mutation activates mTORC1 signaling in syndromic fetal dilated cardiomyopathy. Hum Genet 135:909-917 (2016) doi:10.1007/s00439-016-1685-3
Reijnders MRF et al. De novo missense variants in RRAGC lead to a fatal mTORopathy of early childhood. Genet Med 25:100838 (2023) doi:10.1016/j.gim.2023.100838
